A biochemical reaction

Equation
Ultra-long-chain mono-unsaturated (3R)-3-hydroxyacyl-[acyl-carrier protein] + NADP+ <=> Ultra-long-chain mono-unsaturated 3-oxo-fatty acyl-[acyl-carrier protein] + NADPH + H+

Compounds
NADPH (C00005, C21H30N7O17P3)
NADP+ (C00006, C21H29N7O17P3)
H+ (C00080, H)
Ultra-long-chain mono-unsaturated 3-oxo-fatty acyl-[acyl-carrier protein] (C22866, C5H6O2SR(R1))
Ultra-long-chain mono-unsaturated (3R)-3-hydroxyacyl-[acyl-carrier protein] (C22867, C5H8O2SR(R1))

Substrate-product pairs
Ultra-long-chain mono-unsaturated 3-oxo-fatty acyl-[acyl-carrier protein] / Ultra-long-chain mono-unsaturated (3R)-3-hydroxyacyl-[acyl-carrier protein] (RC00029)

Pathways
Mycolic acid biosynthesis (map00074)
Metabolic pathways (map01100)
Biosynthesis of secondary metabolites (map01110)

Modules
Meromycolic acid biosynthesis, initiation and elongation FAS II (KasA) (M00885)
Meromycolic acid biosynthesis, initiation and elongation FAS II (KasA and KasB) (M00886)

Name of this reaction: ultra-long-chain-mono-unsaturated-(3R)-3-hydroxyacyl-[acyl-carrier protein]:NADP+ oxidoreductase
KEGG reaction R13267

Enzymes
(EC 1.1.1.-)

Orthologs
meromycolic acid 3-oxoacyl-[acyl-carrier protein] reductase (mabA, K11610)

Comment
general reaction

References
Veyron-Churlet R et al. Phosphorylation of the Mycobacterium tuberculosis beta-ketoacyl-acyl carrier  protein reductase MabA regulates mycolic acid biosynthesis. J Biol Chem 285:12714-25 (2010) PMID:20178986
Silva RG et al. Mycobacterium tuberculosis beta-ketoacyl-acyl carrier protein (ACP) reductase:  kinetic and chemical mechanisms. Biochemistry 45:13064-73 (2006) PMID:17059223
